Deacetylipecoside (cpd04514) in ModelSEED biochemistry

formula C25H34NO11, charge 1, mass 523.0; SMILES C=C[C@H]1[C@H](O[C@@H]2O[C@H](CO)[C@@H](O)[C@H](O)[C@H]2O)OC=C(C(=O)OC)[C@H]1C[C@H]1[NH2+]CCc2cc(O)c(O)cc21; InChIKey MTAVTRZTGFLKSC-MDXCLUIBSA-O

Synonyms: (1R)-deacetylipecoside; (2S,3R,4S)-3-ethenyl-4-{[(1R)-6,7-dihydroxy-1,2,3,4-tetrahydroisoquinolinium-1-yl]methyl}-5-(methoxycarbonyl)-3,4-dihydro-2H-pyran-2-yl beta-D-glucopyranoside; N-deacetylipecoside; deacetylipecoside cation

KEGG C07307; MetaCyc DEACETYLIPECOSIDE; ChEBI 58379

Formed in:
- Secologanin + Dopamine => H2O + Deacetylipecoside (rxn04006, EC 4.3.3.4)
- Demethylalangiside => Deacetylipecoside (rxn04116)